MNXR148648: R04313

Reaction: N(6),N(6),N(6)-trimethyl-L-lysine (MNXM1486) + 2 Protein (MNXM733324) = Protein N6,N6,N6-trimethyl-L-lysine (MNXM736897) + 2 H2O (WATER)
Not balanced or not checked.
Compounds:
- N(6),N(6),N(6)-trimethyl-L-lysine (MNXM1486; chebi:58100), C9H21N2O2, charge 1, SMILES C[N+](C)(C)CCCC[C@H]([NH3+])C(=O)[O-]
- Protein (MNXM733324; seedM:cpd11463)
- Protein N6,N6,N6-trimethyl-L-lysine (MNXM736897; chebi:8551), C10H20N3O2*2, charge 1, SMILES [*]NC(=O)[C@H](CCCC[N+](C)(C)C)NC([*])=O
- H2O (WATER; mnx:WATER), H2O, charge 0, SMILES [H]O[H]
EC numbers: 3.4.-.-

The same reaction in each source database:
- ModelSEED rxn11598 (R04313): N6,N6,N6-Trimethyl-L-lysine + 2 Protein = 2 H2O + Protein N6,N6,N6-trimethyl-L-lysine
